Lipids in Bacillus subtilis
Subsystem of Immanuel2024 - Bacillus subtilis Levan Biosynthesis (BioModels MODEL2504110001), a genome-scale metabolic model of Bacillus subtilis. It holds 99 reactions and 55 genes.

1. acyl CoA dehydrogenase octanoyl CoA, EC 1.3.99.3
   NAD+ + Octanoyl_CoA ⇌ H + Nicotinamide adenine dinucleotide reduced + trans Oct 2 enoyl CoA  (cytoplasm or Unknown)
   Genes: BG11321 or BG11239

2. 3 hydroxyacyl CoA dehydratase 3 hydroxyoctanoyl CoA, EC 4.2.1.17, 4.2.1.74
   S 3 Hydroxyoctanoyl CoA ⇌ H2O + trans Oct 2 enoyl CoA  (cytoplasm or Unknown)
   Genes: BG13457 or BG12331

3. acyl CoA dehydrogenase decanoyl CoA, EC 1.3.99.3
   Decanoyl_CoA + NAD+ ⇌ trans Dec 2 enoyl CoA + H + Nicotinamide adenine dinucleotide reduced  (cytoplasm or Unknown)
   Genes: BG11239 or BG11321

4. 3 hydroxyacyl CoA dehydratase 3 hydroxydecanoyl CoA, EC 4.2.1.17, 4.2.1.74
   S 3 Hydroxydecanoyl CoA ⇌ trans Dec 2 enoyl CoA + H2O  (cytoplasm or Unknown)
   Genes: BG13457 or BG12331

5. acyl CoA dehydrogenase dodecanoyl CoA
   Dodecanoyl CoA n C120CoA + NAD+ ⇌ H + Nicotinamide adenine dinucleotide reduced + trans Dodec 2 enoyl CoA  (cytoplasm or Unknown)
   Genes: BG11321 or BG11239

6. 3 hydroxyacyl CoA dehydratase 3 hydroxydodecanoyl CoA, EC 4.2.1.17, 4.2.1.74
   S 3 Hydroxydodecanoyl CoA ⇌ H2O + trans Dodec 2 enoyl CoA  (cytoplasm or Unknown)
   Genes: BG12331 or BG13457

7. Glycerophosphodiester phosphodiesterase sn Glycero 3 phosphocholine, EC 3.1.4.2, 3.1.4.46
   sn Glycero 3 phosphocholine + H2O → Choline + sn Glycerol 3 phosphate + H  (cytoplasm or Unknown)
   Genes: BG10646

8. CDPdiacylglycerolsn glycerol 3 phosphate 3 phosphatidyltransferase
   0.01 CDPdiacylglycerol B subtilis + sn Glycerol 3 phosphate → CMP + H + 0.01 phosphatidylglycerophosphate B subtilis  (cytoplasm or Unknown)
   Genes: BG11373

9. Phosphatidylglycerophosphate phosphohydrolase
   H2O + 0.01 phosphatidylglycerophosphate B subtilis → 0.01 phosphatidylglycerol B subtils + Phosphate  (cytoplasm or Unknown)

10. cardiolipin synthase
   0.02 phosphatidylglycerol B subtils → 0.01 cardiolipin B subtilis + Glycerol  (cytoplasm or Unknown)
   Genes: BG11310 or BG11305 or BG12483

11. lysylphosphatidylglycerol synthesis
   ATP + L_Lysine + 0.01 phosphatidylglycerol B subtils → AMP + H + 0.01 lysylphophatidylglycerol + Diphosphate  (cytoplasm or Unknown)
   Genes: BG12900

12. glycerol 3 phosphate O acyltransferase
   0.07 Iso C170 CoA + 0.17 Anteiso C170 CoA + 0.01 Iso C140 CoA + 0.2 Iso C150 CoA + 0.34 Anteiso C150 CoA + 0.05 Iso C160 CoA + sn Glycerol 3 phosphate + 0.1 Palmitoyl CoA n C160CoA + 0.03 Stearyl CoA n C180CoA + 0.03 Tetradecanoyl CoA n C140CoA → 0.01 1 Acyl sn glycerol 3 phsophate + Coenzyme_A  (cytoplasm or Unknown)

13. 1 acylglycerol 3 phosphate O acyltransferase
   0.01 1 Acyl sn glycerol 3 phsophate + 0.07 Iso C170 CoA + 0.17 Anteiso C170 CoA + 0.01 Iso C140 CoA + 0.2 Iso C150 CoA + 0.34 Anteiso C150 CoA + 0.05 Iso C160 CoA + 0.1 Palmitoyl CoA n C160CoA + 0.03 Stearyl CoA n C180CoA + 0.03 Tetradecanoyl CoA n C140CoA ⇌ 0.01 1 2 diacyl sn glycerol 3 phosphate + Coenzyme_A  (cytoplasm or Unknown)
   Genes: BG13021

14. phosphatidic acid phosphatase
   0.01 1 2 diacyl sn glycerol 3 phosphate + H2O → 0.01 1 2 diacylglycerol + Phosphate  (cytoplasm or Unknown)

15. diacylglycerol kinase
   0.01 1 2 diacylglycerol + ATP → 0.01 1 2 diacyl sn glycerol 3 phosphate + ADP + H  (cytoplasm or Unknown)
   Genes: BG11040

16. phosphatidate cytidylyltransferase
   0.01 1 2 diacyl sn glycerol 3 phosphate + CTP + H → 0.01 CDPdiacylglycerol B subtilis + Diphosphate  (cytoplasm or Unknown)
   Genes: BG12575

17. CDPdiacylglycerol serine O phosphatidyltransferase
   0.01 CDPdiacylglycerol B subtilis + L_Serine → CMP + H + 0.01 phosphatidylserine B subtilis  (cytoplasm or Unknown)
   Genes: BG11012

18. phosphatidylserine decarboxylase
   0.01 phosphatidylserine B subtilis → CO2 + 0.01 phosphatidylethanolamine B subtilis  (cytoplasm or Unknown)
   Genes: BG11013

19. UDP glucosyltransferase monoglucosyl
   0.01 1 2 diacylglycerol + UDPglucose → H + 0.01 monoglucosyl 1 2 diacylglycerol + UDP  (cytoplasm or Unknown)
   Genes: BG11611

20. UDP glucosyltransferase triglucosyl
   0.01 1 2 diacylglycerol + 3 UDPglucose → 3 H + 0.01 triglucosyl 1 2 diacylglycerol + 3 UDP  (cytoplasm or Unknown)
   Genes: BG11611

21. UDP glucosyltransferase diglucosyl
   0.01 1 2 diacylglycerol + 2 UDPglucose → 0.01 diglucosyl 1 2 diacylglycerol + 2 H + 2 UDP  (cytoplasm or Unknown)
   Genes: BG11611

22. acetyl CoA C acyltransferase 2 Methyl 3 acetoacetyl CoA
   2 Methyl 3 acetoacetyl CoA + Coenzyme_A ⇌ Acetyl_CoA + Propanoyl_CoA  (cytoplasm or Unknown)
   Genes: BG14023

23. acetyl CoA C acetyltransferase, EC 2.3.1.9
   2 Acetyl_CoA ⇌ Acetoacetyl_CoA + Coenzyme_A  (cytoplasm or Unknown)
   Genes: BG11319

24. 3 hydroxyacyl CoA dehydrogenase acetoacetyl CoA, EC 1.1.1.35
   Acetoacetyl_CoA + H + Nicotinamide adenine dinucleotide reduced ⇌ S 3 Hydroxybutyryl CoA + NAD+  (cytoplasm or Unknown)
   Genes: BG14024 or BG11320

25. 3 hydroxyacyl CoA dehydratase 3 hydroxybutanoyl CoA, EC 4.2.1.150, 4.2.1.17, 4.2.1.55
   S 3 Hydroxybutyryl CoA ⇌ trans But 2 enoyl CoA + H2O  (cytoplasm or Unknown)
   Genes: BG13457 or BG12331

26. acyl CoA dehydrogenase butanoyl CoA, EC 1.3.1.44, 1.3.1.9, 1.3.99.2
   trans But 2 enoyl CoA + H + Nicotinamide adenine dinucleotide reduced ⇌ Butanoyl_CoA + NAD+  (cytoplasm or Unknown)
   Genes: BG14022 or BG11321 or BG11239 or BG13461 or BG12080

27. acetyl CoA C acyltransferase butanoyl CoA, EC 2.3.1.16, 2.3.1.9
   Acetyl_CoA + Butanoyl_CoA ⇌ 3 Oxohexanoyl CoA + Coenzyme_A  (cytoplasm or Unknown)
   Genes: BG14023

28. 3 hydroxyacyl CoA dehydrogenase 3 oxohexanoyl CoA, EC 1.1.1.211, 1.1.1.35
   3 Oxohexanoyl CoA + H + Nicotinamide adenine dinucleotide reduced ⇌ S 3 Hydroxyhexanoyl CoA + NAD+  (cytoplasm or Unknown)
   Genes: BG14024

29. 3 hydroxyacyl CoA dehydratase 3 hydroxyhexanoyl CoA, EC 4.2.1.17, 4.2.1.74
   S 3 Hydroxyhexanoyl CoA ⇌ H2O + trans Hex 2 enoyl CoA  (cytoplasm or Unknown)
   Genes: BG12331 or BG13457

30. acyl CoA dehydrogenase hexanoyl CoA, EC 1.3.1.44
   H + trans Hex 2 enoyl CoA + Nicotinamide adenine dinucleotide reduced ⇌ Hexanoyl_CoA + NAD+  (cytoplasm or Unknown)
   Genes: BG11239 or BG11321

31. acetyl CoA C acyltransferase hexanoyl CoA, EC 2.3.1.9
   Acetyl_CoA + Hexanoyl_CoA ⇌ 3 Oxooctanoyl CoA + Coenzyme_A  (cytoplasm or Unknown)
   Genes: BG14023

32. 3 hydroxyacyl CoA dehydrogenase 3 oxooctanoyl CoA, EC 1.1.1.211, 1.1.1.35
   3 Oxooctanoyl CoA + H + Nicotinamide adenine dinucleotide reduced ⇌ S 3 Hydroxyoctanoyl CoA + NAD+  (cytoplasm or Unknown)
   Genes: BG14024

33. acetyl CoA C acyltransferase octanoyl CoA, EC 2.3.1.16, 2.3.1.9
   Acetyl_CoA + Octanoyl_CoA ⇌ 3 Oxodecanoyl CoA + Coenzyme_A  (cytoplasm or Unknown)
   Genes: BG14023

34. 3 hydroxyacyl CoA dehydrogenase 3 oxodecanoyl CoA, EC 1.1.1.211, 1.1.1.35
   3 Oxodecanoyl CoA + H + Nicotinamide adenine dinucleotide reduced ⇌ S 3 Hydroxydecanoyl CoA + NAD+  (cytoplasm or Unknown)
   Genes: BG14024

35. acetyl CoA C acyltransferase decanoyl CoA, EC 2.3.1.9
   Acetyl_CoA + Decanoyl_CoA ⇌ 3 Oxododecanoyl CoA + Coenzyme_A  (cytoplasm or Unknown)
   Genes: BG14023

36. 3 hydroxyacyl CoA dehydrogenase 3 oxododecanoyl CoA, EC 1.1.1.211, 1.1.1.35
   3 Oxododecanoyl CoA + H + Nicotinamide adenine dinucleotide reduced ⇌ S 3 Hydroxydodecanoyl CoA + NAD+  (cytoplasm or Unknown)
   Genes: BG14024

37. acetyl CoA C acyltransferase dodecanoyl CoA, EC 2.3.1.16, 2.3.1.9
   Acetyl_CoA + Dodecanoyl CoA n C120CoA ⇌ 3 Oxotetradecanoyl CoA + Coenzyme_A  (cytoplasm or Unknown)
   Genes: BG14023

38. 3 hydroxyacyl CoA dehydrogenase 3 oxotetradecanoyl CoA, EC 1.1.1.211, 1.1.1.35
   3 Oxotetradecanoyl CoA + H + Nicotinamide adenine dinucleotide reduced ⇌ S 3 Hydroxytetradecanoyl CoA + NAD+  (cytoplasm or Unknown)
   Genes: BG14024

39. 3 hydroxyacyl CoA dehydratase 3 hydroxytetradecanoyl CoA, EC 4.2.1.17, 4.2.1.74
   S 3 Hydroxytetradecanoyl CoA ⇌ H2O + trans Tetradec 2 enoyl CoA  (cytoplasm or Unknown)
   Genes: BG13457 or BG12331

40. acyl CoA dehydrogenase tetradecanoyl CoA, EC 1.3.99.3
   NAD+ + Tetradecanoyl CoA n C140CoA ⇌ H + Nicotinamide adenine dinucleotide reduced + trans Tetradec 2 enoyl CoA  (cytoplasm or Unknown)
   Genes: BG11239 or BG11321

41. acetyl CoA C acyltransferase tetradecanoyl CoA, EC 2.3.1.155, 2.3.1.16, 2.3.1.9
   Acetyl_CoA + Tetradecanoyl CoA n C140CoA ⇌ 3 Oxohexadecanoyl CoA + Coenzyme_A  (cytoplasm or Unknown)
   Genes: BG14023

42. 3 hydroxyacyl CoA dehydrogenase 3 oxohexadecanoyl CoA, EC 1.1.1.211, 1.1.1.35
   3 Oxohexadecanoyl CoA + H + Nicotinamide adenine dinucleotide reduced ⇌ S 3 Hydroxyhexadecanoyl CoA + NAD+  (cytoplasm or Unknown)
   Genes: BG14024

43. 3 hydroxyacyl CoA dehydratase 3 hydroxyhexadecanoyl CoA, EC 4.2.1.17, 4.2.1.74
   S 3 Hydroxyhexadecanoyl CoA ⇌ H2O + trans Hexadec 2 enoyl CoA  (cytoplasm or Unknown)
   Genes: BG13457 or BG12331

44. acyl CoA dehydrogenase hexadecanoyl CoA
   NAD+ + Palmitoyl CoA n C160CoA ⇌ H + trans Hexadec 2 enoyl CoA + Nicotinamide adenine dinucleotide reduced  (cytoplasm or Unknown)
   Genes: BG11321 or BG11239

45. acyl carrier protein synthase, EC 2.7.8.7
   apoprotein acyl carrier protein + Coenzyme_A → acyl carrier protein + H + Adenosine 3 5 bisphosphate  (cytoplasm or Unknown)
   Genes: BG12089

46. acyl carrier protein phosphodiesterase
   acyl carrier protein + H2O → apoprotein acyl carrier protein + H + Pantetheine 4 phosphate  (cytoplasm or Unknown)
   Genes: BG13523

47. fatty acid CoA ligase tetradecanoate
   ATP + Coenzyme_A + tetradecanoate C140 ⇌ AMP + Diphosphate + Tetradecanoyl CoA n C140CoA  (cytoplasm or Unknown)
   Genes: BG13064 or BG13057 or BG13460 or BG11946

48. fatty acid CoA ligase Iso C140
   ATP + Coenzyme_A + Fatty acid Iso C140 ⇌ AMP + Iso C140 CoA + Diphosphate  (cytoplasm or Unknown)
   Genes: BG13460 or BG13064 or BG11946 or BG13057

49. fatty acid CoA ligase Iso C150
   ATP + Coenzyme_A + Fatty acid Iso C150 ⇌ AMP + Iso C150 CoA + Diphosphate  (cytoplasm or Unknown)
   Genes: BG13064 or BG13460 or BG11946 or BG13057

50. fatty acid CoA ligase anteiso C150
   ATP + Coenzyme_A + Fatty acid Anteiso C150 ⇌ AMP + Anteiso C150 CoA + Diphosphate  (cytoplasm or Unknown)
   Genes: BG11946 or BG13460 or BG13064 or BG13057

51. fatty acid CoA ligase hexadecanoate, EC 6.2.1.3
   ATP + Coenzyme_A + hexadecanoate n C160 ⇌ AMP + Palmitoyl CoA n C160CoA + Diphosphate  (cytoplasm or Unknown)
   Genes: BG13057 or BG13064 or BG13460 or BG11946

52. fatty acid CoA ligase Iso C160
   ATP + Coenzyme_A + Fatty acid iso C160 ⇌ AMP + Iso C160 CoA + Diphosphate  (cytoplasm or Unknown)
   Genes: BG13057 or BG13064 or BG13460 or BG11946

53. fatty acid CoA ligase hexadecenoate
   ATP + Coenzyme_A + hexadecenoate n C161 ⇌ AMP + Hexadecenoyl CoA n C161CoA + Diphosphate  (cytoplasm or Unknown)
   Genes: BG11946 or BG13057 or BG13064 or BG13460

54. fatty acid CoA ligase Iso C161
   ATP + Coenzyme_A + Fatty acid Iso C161 ⇌ AMP + Iso C161 CoA + Diphosphate  (cytoplasm or Unknown)
   Genes: BG11946 or BG13460 or BG13057 or BG13064

55. fatty acid CoA ligase Iso C170
   ATP + Coenzyme_A + Fatty acid Iso C170 ⇌ AMP + Iso C170 CoA + Diphosphate  (cytoplasm or Unknown)
   Genes: BG13064 or BG13460 or BG13057 or BG11946

56. fatty acid CoA ligase anteiso C170
   ATP + Coenzyme_A + Fatty acid Anteiso C170 ⇌ AMP + Anteiso C170 CoA + Diphosphate  (cytoplasm or Unknown)
   Genes: BG11946 or BG13057 or BG13064 or BG13460

57. fatty acid CoA ligase Iso C171
   ATP + Coenzyme_A + Fatty acid Iso C171 ⇌ AMP + Iso C171 CoA + Diphosphate  (cytoplasm or Unknown)
   Genes: BG13057 or BG13064 or BG13460 or BG11946

58. fatty acid CoA ligase anteiso C171
   ATP + Coenzyme_A + Fatty acid Anteiso C171 ⇌ AMP + Anteiso C171 CoA + Diphosphate  (cytoplasm or Unknown)
   Genes: BG13057 or BG13064 or BG13460 or BG11946

59. fatty acid CoA ligase octadecanoate, EC 6.2.1.3
   ATP + Coenzyme_A + octadecanoate n C180 ⇌ AMP + Diphosphate + Stearyl CoA n C180CoA  (cytoplasm or Unknown)
   Genes: BG13057 or BG13064 or BG13460 or BG11946

60. fatty acid CoA ligase octadecenoate
   ATP + Coenzyme_A + octadecenoate n C181 ⇌ AMP + Octadecenoyl CoA n C181CoA + Diphosphate  (cytoplasm or Unknown)
   Genes: BG13460 or BG13057 or BG13064 or BG11946

61. 2 oxoisovalerate dehydrogenase acylating 4 methyl 2 oxopentaoate
   4 Methyl 2 oxopentanoate + Coenzyme_A + NAD+ ⇌ CO2 + Isovaleryl_CoA + Nicotinamide adenine dinucleotide reduced  (cytoplasm or Unknown)
   Genes: BG10307 and BG10306 and BG10305 and BG11725

62. b ketoacyl synthetase Iso C170, EC 2.3.1.41
   17 H + Isovaleryl_CoA + 6 Malonyl_CoA + 12 Nicotinamide adenine dinucleotide phosphate reduced → 6 CO2 + 7 Coenzyme_A + Fatty acid Iso C170 + 5 H2O + 12 NADP+  (cytoplasm or Unknown)
   Genes: (BG11836 and BG13128 and BG11535 and BG13127 and BG13152 and BG11225) or (BG11836 and BG13128 and BG11535 and BG13048 and BG12221 and BG12496)

63. 2 oxoisovalerate dehydrogenase acylating 3 methyl 2 oxobutanoate, EC 1.2.1.25
   3 Methyl 2 oxobutanoate + Coenzyme_A + NAD+ → CO2 + Isobutyryl_CoA + Nicotinamide adenine dinucleotide reduced  (cytoplasm or Unknown)
   Genes: BG10307 and BG10306 and BG10305 and BG11725

64. acyl CoA dehydrogenase isobutyryl CoA
   2 Isobutyryl_CoA + O2 → 2 2 Methylprop 2 enoyl CoA + 2 H2O  (cytoplasm or Unknown)
   Genes: BG12080 or BG13461 or BG14022

65. enoyl CoA hydratase bacterial, EC 4.2.1.17
   2 Methylprop 2 enoyl CoA + H2O + H ⇌ S 3 Hydroxyisobutyryl CoA  (cytoplasm or Unknown)
   Genes: BG13457 or BG12331

66. b ketoacyl synthetase Iso C140, EC 2.3.1.41
   14 H + Isobutyryl_CoA + 5 Malonyl_CoA + 10 Nicotinamide adenine dinucleotide phosphate reduced → 5 CO2 + 6 Coenzyme_A + Fatty acid Iso C140 + 4 H2O + 10 NADP+  (cytoplasm or Unknown)
   Genes: (BG11836 and BG13128 and BG11535 and BG13127 and BG13152 and BG11225) or (BG11836 and BG13128 and BG11535 and BG13048 and BG12221 and BG12496)

67. 2 oxoisovalerate dehydrogenase acylating 3 methyl 2 oxopentanoate, EC 1.2.1, 1.2.1.25
   S 3 Methyl 2 oxopentanoate + Coenzyme_A + NAD+ → 2 Methylbutanoyl CoA + CO2 + Nicotinamide adenine dinucleotide reduced  (cytoplasm or Unknown)
   Genes: BG10307 and BG10306 and BG10305 and BG11725

68. acyl CoA dehydrogenase 2 methylbutnoyl CoA, EC 1.3.99.2
   2 2 Methylbutanoyl CoA + O2 → 2 trans 2 Methylbut 2 enoyl CoA + 2 H2O  (cytoplasm or Unknown)
   Genes: BG13461 or BG14022 or BG12080

69. 2 Methylprop 2 enoyl CoA 2 Methylbut 2 enoyl CoA
   trans 2 Methylbut 2 enoyl CoA + H2O ⇌ S 3 Hydroxy 2 methylbutyryl CoA  (cytoplasm or Unknown)
   Genes: BG13457 or BG12331

70. 3 hydroxyacyl CoA dehydrogenase 2 Methylacetoacetyl CoA
   S 3 Hydroxy 2 methylbutyryl CoA + NAD+ ⇌ 2 Methyl 3 acetoacetyl CoA + H + Nicotinamide adenine dinucleotide reduced  (cytoplasm or Unknown)
   Genes: BG14024

71. b ketoacyl synthetase Anteiso C171, EC 2.3.1.41
   2 Methylbutanoyl CoA + 16 H + 6 Malonyl_CoA + 11 Nicotinamide adenine dinucleotide phosphate reduced → 6 CO2 + 7 Coenzyme_A + Fatty acid Anteiso C171 + 5 H2O + 11 NADP+  (cytoplasm or Unknown)
   Genes: (BG11836 and BG13128 and BG11535 and BG13127 and BG13152 and BG11225) or (BG11836 and BG13128 and BG11535 and BG13048 and BG12221 and BG12496)

72. b ketoacyl synthetase Anteiso C170, EC 2.3.1.41
   2 Methylbutanoyl CoA + 17 H + 6 Malonyl_CoA + 12 Nicotinamide adenine dinucleotide phosphate reduced → 6 CO2 + 7 Coenzyme_A + Fatty acid Anteiso C170 + 5 H2O + 12 NADP+  (cytoplasm or Unknown)
   Genes: (BG11836 and BG13128 and BG11535 and BG13152 and BG11225) or (BG11836 and BG13128 and BG11535 and BG13048 and BG12221 and BG12496)

73. b ketoacyl synthetase Anteiso C150, EC 2.3.1.41
   2 Methylbutanoyl CoA + 14 H + 5 Malonyl_CoA + 10 Nicotinamide adenine dinucleotide phosphate reduced → 5 CO2 + 6 Coenzyme_A + Fatty acid Anteiso C150 + 4 H2O + 10 NADP+  (cytoplasm or Unknown)
   Genes: (BG11836 and BG13128 and BG11535 and BG13127 and BG13152 and BG11225) or (BG11836 and BG13128 and BG11535 and BG13048 and BG12221 and BG12496)

74. b ketoacyl synthetase Iso C161, EC 2.3.1.41
   16 H + Isobutyryl_CoA + 6 Malonyl_CoA + 11 Nicotinamide adenine dinucleotide phosphate reduced → 6 CO2 + 7 Coenzyme_A + Fatty acid Iso C161 + 5 H2O + 11 NADP+  (cytoplasm or Unknown)
   Genes: (BG11836 and BG13128 and BG11535 and BG13048 and BG12221 and BG12496) or (BG11836 and BG13128 and BG11535 and BG13127 and BG13152 and BG11225)

75. b ketoacyl synthetase Iso C160, EC 2.3.1.41
   17 H + Isobutyryl_CoA + 6 Malonyl_CoA + 12 Nicotinamide adenine dinucleotide phosphate reduced → 6 CO2 + 7 Coenzyme_A + Fatty acid iso C160 + 5 H2O + 12 NADP+  (cytoplasm or Unknown)
   Genes: (BG11836 and BG13128 and BG11535 and BG13127 and BG13152 and BG11225) or (BG11836 and BG13128 and BG11535 and BG13048 and BG12221 and BG12496)

76. b ketoacyl synthetase Iso C150, EC 2.3.1.41
   14 H + Isovaleryl_CoA + 5 Malonyl_CoA + 10 Nicotinamide adenine dinucleotide phosphate reduced → 5 CO2 + 6 Coenzyme_A + Fatty acid Iso C150 + 4 H2O + 10 NADP+  (cytoplasm or Unknown)
   Genes: (BG11836 and BG13128 and BG11535 and BG13048 and BG12221 and BG12496) or (BG11836 and BG13128 and BG11535 and BG13127 and BG13152 and BG11225)

77. b ketoacyl synthetase Iso C171, EC 2.3.1.41
   16 H + Isovaleryl_CoA + 6 Malonyl_CoA + 11 Nicotinamide adenine dinucleotide phosphate reduced → 6 CO2 + 7 Coenzyme_A + Fatty acid Iso C171 + 5 H2O + 11 NADP+  (cytoplasm or Unknown)
   Genes: (BG11836 and BG13128 and BG11535 and BG13048 and BG12221 and BG12496) or (BG11836 and BG13128 and BG11535 and BG13127 and BG13152 and BG11225)

78. acetyl CoA carboxylase, EC 6.4.1.2
   Acetyl_CoA + ATP + Bicarbonate → ADP + H + Malonyl_CoA + Phosphate  (cytoplasm or Unknown)
   Genes: BG12557 and BG13926 and BG11383 and BG11384 and BG11206

79. b ketoacyl synthetase n C180, EC 2.3.1.41
   Acetyl_CoA + 23 H + 8 Malonyl_CoA + 16 Nicotinamide adenine dinucleotide phosphate reduced → 8 CO2 + 9 Coenzyme_A + 7 H2O + 16 NADP+ + octadecanoate n C180  (cytoplasm or Unknown)
   Genes: (BG11836 and BG13128 and BG11535 and BG13127 and BG13152 and BG11225) or (BG11836 and BG13128 and BG11535 and BG13048 and BG12221 and BG12496)

80. b ketoacyl synthetase n C181
   Acetyl_CoA + 22 H + 8 Malonyl_CoA + 15 Nicotinamide adenine dinucleotide phosphate reduced → 8 CO2 + 9 Coenzyme_A + 7 H2O + 15 NADP+ + octadecenoate n C181  (cytoplasm or Unknown)
   Genes: (BG11836 and BG13128 and BG11535 and BG13048 and BG12221 and BG12496) or (BG11836 and BG13128 and BG11535 and BG13127 and BG13152 and BG11225)

81. b ketoacyl synthetase n C140, EC 2.3.1.41
   Acetyl_CoA + 17 H + 6 Malonyl_CoA + 12 Nicotinamide adenine dinucleotide phosphate reduced → 6 CO2 + 7 Coenzyme_A + 5 H2O + 12 NADP+ + tetradecanoate C140  (cytoplasm or Unknown)
   Genes: (BG11836 and BG13128 and BG11535 and BG13127 and BG13152 and BG11225) or (BG11836 and BG13128 and BG11535 and BG13048 and BG12221 and BG12496)

82. b ketoacyl synthetase n C161
   Acetyl_CoA + 19 H + 7 Malonyl_CoA + 13 Nicotinamide adenine dinucleotide phosphate reduced → 7 CO2 + 8 Coenzyme_A + 6 H2O + hexadecenoate n C161 + 13 NADP+  (cytoplasm or Unknown)
   Genes: (BG11836 and BG13128 and BG11535 and BG13127 and BG13152 and BG11225) or (BG11836 and BG13128 and BG11535 and BG13048 and BG12221 and BG12496)

83. b ketoacyl synthetase palmitate n C160, EC 2.3.1.41, 2.3.1.85
   Acetyl_CoA + 20 H + 7 Malonyl_CoA + 14 Nicotinamide adenine dinucleotide phosphate reduced → 7 CO2 + 8 Coenzyme_A + 6 H2O + hexadecanoate n C160 + 14 NADP+  (cytoplasm or Unknown)
   Genes: (BG11836 and BG13128 and BG11535 and BG13152 and BG11225) or (BG11836 and BG13128 and BG11535 and BG13048 and BG12221 and BG12496)

84. Glycerophosphodiester phosphodiesterase Glycerophosphoethanolamine, EC 3.1.4.2, 3.1.4.46
   sn Glycero 3 phosphoethanolamine + H2O → Ethanolamine + sn Glycerol 3 phosphate + H  (cytoplasm or Unknown)
   Genes: BG10646

85. Glycerophosphodiester phosphodiesterase Glycerophosphoglycerol, EC 3.1.4.46
   Glycerophosphoglycerol + H2O → sn Glycerol 3 phosphate + Glycerol + H  (cytoplasm or Unknown)
   Genes: BG10646

86. 3 hydroxyacyl CoA dehydrogenase
   S 3 hydroxyisobutyrate + NAD+ → H + S Methylmalonate semialdehyde + Nicotinamide adenine dinucleotide reduced  (cytoplasm or Unknown)
   Genes: BG14024

87. hydroxymethylglutaryl CoA lyase, EC 4.1.3.4
   Hydroxymethylglutaryl_CoA → Acetoacetate + Acetyl_CoA  (cytoplasm or Unknown)
   Genes: BG13458

88. 2 C methyl D erythritol 2 4 cyclodiphosphate synthase, EC 4.6.1.12
   2 phospho 4 cytidine 5 diphospho 2 C methyl D erythritol → 2 C methyl D erythritol 2 4 cyclodiphosphate + CMP  (cytoplasm or Unknown)
   Genes: BG10153

89. 2C methyl D erythritol 2 4 cyclodiphosphate dehydratase
   2 C methyl D erythritol 2 4 cyclodiphosphate + Nicotinamide adenine dinucleotide reduced → 1 hydroxy 2 methyl 2 E butenyl 4 diphosphate + H2O + NAD+  (cytoplasm or Unknown)
   Genes: BG11671

90. 1 hydroxy 2 methyl 2 E butenyl 4 diphosphate reductase dmpp, EC 1.17.1.2
   1 hydroxy 2 methyl 2 E butenyl 4 diphosphate + H + Nicotinamide adenine dinucleotide reduced → Dimethylallyl_diphosphate + H2O + NAD+  (cytoplasm or Unknown)
   Genes: BG11662

91. dimethylallyltranstransferase, EC 2.5.1.1
   Dimethylallyl_diphosphate + Isopentenyl_diphosphate → Geranyl_diphosphate + Diphosphate  (cytoplasm or Unknown)
   Genes: BG11714

92. geranyltranstransferase, EC 2.5.1.10
   Geranyl_diphosphate + Isopentenyl_diphosphate → Farnesyl_diphosphate + Diphosphate  (cytoplasm or Unknown)
   Genes: BG11714

93. farnesyltranstransferase, EC 2.5.1.29
   Farnesyl_diphosphate + Isopentenyl_diphosphate → Geranylgeranyl_diphosphate + Diphosphate  (cytoplasm or Unknown)

94. geranylgeranyltranstransferase, EC 2.5.1.81
   Geranylgeranyl_diphosphate + Isopentenyl_diphosphate → all trans Pentaprenyl diphosphate + Diphosphate  (cytoplasm or Unknown)

95. trans pentaprenyltranstransferase, EC 2.5.1.-
   Isopentenyl_diphosphate + all trans Pentaprenyl diphosphate → all trans Hexaprenyl diphosphate + Diphosphate  (cytoplasm or Unknown)

96. isopentenyl diphosphate D isomerase, EC 5.3.3.2
   Isopentenyl_diphosphate ⇌ Dimethylallyl_diphosphate  (cytoplasm or Unknown)
   Genes: BG11440

97. 1 hydroxy 2 methyl 2 E butenyl 4 diphosphate reductase ipdp, EC 1.17.1.2
   1 hydroxy 2 methyl 2 E butenyl 4 diphosphate + H + Nicotinamide adenine dinucleotide reduced → H2O + Isopentenyl_diphosphate + NAD+  (cytoplasm or Unknown)
   Genes: BG11662

98. di trans poly cis Decaprenyl diphosphateisopentenyl diphosphate undecaprenylcistransferase
   7 Isopentenyl_diphosphate + trans trans cis Geranylgeranyl pyrophosphate → di trans poly cis Undecaprenyl diphosphate + 7 Diphosphate  (cytoplasm or Unknown)
   Genes: BG13408

99. 2 C methyl D erythritol 4 phosphate cytidylyltransferase, EC 2.7.7.60
   2 C methyl D erythritol 4 phosphate + CTP + H → 4 cytidine 5 diphospho 2 C methyl D erythritol + Diphosphate  (cytoplasm or Unknown)
   Genes: BG10152

Genes: BG14023, BG11319, BG12557, BG13926, BG11383, BG11384, BG11206, BG14022, BG11321, BG11239, BG13461, BG12080, BG12089, BG13523, BG13021, BG11373, BG11012, BG11310, BG11305, BG12483, BG11040, BG11714, BG11662, BG13457, BG12331, BG13064, BG13057, BG13460, BG11946, BG10646, BG14024, BG11320, BG13458, BG11440, BG13408, BG11836, BG13128, BG11535, BG13127, BG13152, BG11225, BG13048, BG12221, BG12496, BG12900, BG11671, BG10153, BG10152, BG10307, BG10306, BG10305, BG11725, BG12575, BG11013, BG11611